Possible Homo sapiens genes, matched automatically to the figure's text: C5, TLR2, MAL, MYD88, SMURF1, RHOA

Caption: P. gingivalis can manipulate both complement and TLR signaling to induce bacterial persistence. The bacterium P. gingivalis is recognized by the TLR2 on neutrophils and activates the adaptor protein MyD88 for bacterial elimination (blue arrows). However, P. gingivalis produce gingipains, enzymes that function as complement C5 convertases. C5a complement fragment binds to its receptor (C5aR), which induces the E3 ligase Smurf1 to ubiquitinate MyD88 and mark if for proteosomal degradation (red arrows), effectively inhibiting bacteria killing. Interestingly, binding of P. gingivalis to the TLR2 also induces inflammation through a signaling pathway involving the adaptor molecule Mal and the enzyme phosphatidylinositol 3-kinase (PI-3K) (green arrows). Also, the same pathway can prevent actin polymerization through inhibition of the small GTPase RhoA and block phagocytosis.
Paper: Neutrophil Functions in Periodontal Homeostasis. Ricarda Cortés-Vieyra, et al. J Immunol Res. 2016;2016:1396106. PMC4785262, F3
Pathway figure: Neutrophil Functions in Periodontal Homeostasis
